One subsystem of OptFlux repository model iTZ479, a genome-scale metabolic model of Thermotoga maritima MSB8: 3 reactions and 2 genes.

1. amylose hydrolysis by alpha-1,4-amylase
   amylose (n=300 repeat units, alpha-1,4-glc) + 199 H2O → 100 D-Glucose + 100 Maltose  (extracellular)
   Genes: TM_1840

2. starch hydrolysis by alpha-1,4-amylase and alpha-1,6 pullulanase
   499 H2O + starch n=1200 repeat units (300 repeat units amylose, 900 repeat units amylopectin, corresponds to potatoe starch) → 100 D-Glucose + 100 Maltose + 300 Maltotriose  (extracellular)
   Genes: TM_1840 and TM_1845

3. pullulane hydrolysis by alpha-1,6 pullulanase and ?
   399 H2O + pullulan (n=1200 repeat units, alpha-1,4 and alph-1,6 bounds) → 400 Maltotriose  (extracellular)
   Genes: TM_1845

Genes: TM_1840, TM_1845

Subsystem: Starch Metabolism